Trastuzumab (adrenocorticotropin)

Organism: not recorded

Function:
Corticotropin (ACTH or adrenocorticotropic hormone) is a polypeptide hormone produced and secreted by the pituitary gland. It is an important player in the hypothalamic-pituitary-adrenal axis.